Alport Syndrome, Autosomal Dominant
Organism: Homo sapiens
Source: DisGeNet, disease

Members (3):
1. COL4A3, COL4A4, MYH9